Regulon: SoxR regulon
Species: Hyphomonas neptunium ATCC 15444
Database: RegPrecise 3
Biological process: Superoxide stress response
Effector: Paraquat
Regulator family: MerR
Regulator locus tag: HNE_3426
Regulog: SoxR - Rhodobacterales
Regulator type: Transcription factor
Regulation mode: activator (repressor)
Size: 2 genes in 2 operons
Method: comparative genomics reconstruction; positions are relative to the first gene's start codon

Regulated operons:
Operon PF00903
  Site: ATCTAAAGTGAACTTGAGAT at -66 (score 6.2)
  PF00903 (HNE_3425): Glyoxalase/bleomycin resistance protein/dioxygenase
Operon soxR
  Site: ATCTCAAGTTCACTTTAGAT at -35 (score 6.2)
  soxR (HNE_3426): Redox-sensitive transcriptional activator, MerR family
